Organism: Enterobacter sp. (strain 638)

Sub-pathway: L-methionine from L-homocysteine (MetE route)
Step 1 of 1: 5-methyltetrahydropteroyltriglutamate--homocysteine methyltransferase, gene metE (Ent638_3967), UniProt A4WFZ2, EC 2.1.1.14
  5-methyltetrahydropteroyltri-L-glutamate + L-homocysteine = tetrahydropteroyltri-L-glutamate + L-methionine [RHEA:21196]
  Cofactors: Zn(2+)
  Function: Catalyzes the transfer of a methyl group from 5-methyltetrahydrofolate to homocysteine resulting in methionine formation.
  Evidence for the pathway: by sequence model

Sub-pathway: O-succinyl-L-homoserine from L-homoserine
Step 1 of 1: Homoserine O-succinyltransferase, gene metAS (Ent638_0217), UniProt A4W5C7, EC 2.3.1.46
  L-homoserine + succinyl-CoA = O-succinyl-L-homoserine + CoA [RHEA:22008]
  Location: Cytoplasm
  Evidence for the pathway: by sequence model

Pathway: L-methionine biosynthesis via de novo pathway (amino-acid biosynthesis) in Enterobacter sp. (strain 638).
